# Alkal2
Organism: Mus musculus
Protein name: ALK and LTK ligand 2

Receptors in cell-cell communication lists:
1. Alk (ALK tyrosine kinase receptor): listed by CellTalkDB, ConnectomeDB2025; inferred from the human pair; PMID 26630010, 34646012
2. Ltk (Leukocyte tyrosine kinase receptor): listed by ConnectomeDB2025; inferred from the human pair; PMID 26630010, 34646012